A compound

Properties
  Formula: C42H68O13
  Exact mass: 780.4660
  Mol weight: 780.98

Classification
  Phytochemical compounds > Terpenoids > Triterpenoids (C30) > Dammarenes

The compound described above: Saikosaponin A
KEGG compound C08975

Cross-references
  CAS: 20736-09-8
  PubChem: 11167
  ChEBI: 8996
  KNApSAcK: C00003548
  J-GLOBAL: J221.227G
